Glycerol Metabolism in Clostridium ljungdahlii DSM 13528
Subsystem of iHN637, a genome-scale metabolic model of Clostridium ljungdahlii DSM 13528. It holds 1 reaction and 1 gene.

reaction | equation | compartment | EC | gene rule | PMID
DHAK: Dihydroxyacetone kinase | ATP + Dihydroxyacetone -> ADP + Dihydroxyacetone phosphate + H+ | cytosol | 2.7.1.29 | CLJU_RS11915 | -